aromatic-L-amino-acid decarboxylase
Rhea reaction RHEA:12272

Enzyme classification: EC 4.1.1.28, aromatic-L-amino-acid decarboxylase
Equation: L-dopa + H(+) = dopamine + CO2
Left side:
- L-dopa [L-dopa zwitterion]: CHEBI:57504; formula C9H11NO4, charge 0; SMILES [NH3+][C@@H](Cc1ccc(O)c(O)c1)C(=O)[O-]
- H(+) [hydron]: CHEBI:15378; formula H, charge 1; SMILES [H+]
Right side:
- dopamine [dopaminium(1+)]: CHEBI:59905; formula C8H12NO2, charge 1; SMILES [NH3+]CCc1ccc(O)c(O)c1
- CO2 [carbon dioxide]: CHEBI:16526; formula CO2, charge 0; SMILES O=C=O
Reaction SMILES (left to right): [NH3+][C@@H](CC1=CC=C(O)C(O)=C1)C(=O)[O-].[H+]>>[NH3+]CCC1=CC=C(O)C(O)=C1.O=C=O
Status: approved, chemically balanced.
Gene Ontology function: GO:0036468 L-dopa decarboxylase activity
Cross-references: Reactome R-HSA-209924.2; MetaCyc RXN66-221; KEGG R02080

Enzymes curated in Swiss-Prot (22 proteins, 19 organisms):
- Bacillus atrophaeus: Aromatic-L-amino-acid decarboxylase (I0DFJ0; experimental; PMID:33713143)
- Drosophila melanogaster (Fruit fly): Ddc, Aromatic-L-amino-acid decarboxylase (P05031; physiological direction left-to-right; experimental; PMID:29037755)
- Enterococcus faecalis (strain ATCC 700802 / V583): tdc, L-tyrosine decarboxylase (Q838D6; physiological direction left-to-right; experimental; PMID:30659181)
- Enterococcus faecalis (strain EnGen0310 / MMH594): tyrDC, L-tyrosine decarboxylase (P0DTQ4; physiological direction left-to-right; experimental; PMID:31196984)
- Enterococcus faecium (Streptococcus faecium): tdc, L-tyrosine decarboxylase (A0A481NV25; physiological direction left-to-right; experimental; PMID:30659181)
- Levilactobacillus brevis (Lactobacillus brevis): tdc, L-tyrosine decarboxylase (J7GQ11; experimental; PMID:24211777, PMID:27292129)
- Lophophora williamsii (Peyote) (Echinocactus williamsii): TyDC2, L-tyrosine/L-DOPA decarboxylase 2 (A0AA51Z3J4; physiological direction left-to-right; experimental; PMID:37675639, PMID:38835170)
- Psilocybe cubensis (Psychedelic mushroom) (Stropharia cubensis): PcDHPAAS, 3,4-dihydroxyphenylacetaldehyde synthase (A0A565D477; physiological direction left-to-right; experimental; PMID:30484626)
- Rattus norvegicus (Rat): Ddc, Aromatic-L-amino-acid decarboxylase (P14173; physiological direction left-to-right; experimental; PMID:11358515, PMID:8889823)
- Sus scrofa (Pig): DDC, Aromatic-L-amino-acid decarboxylase (P80041; physiological direction left-to-right; experimental; PMID:8670114)
- Bos taurus (Bovine): DDC, Aromatic-L-amino-acid decarboxylase (P27718; by similarity)
- Caenorhabditis elegans: hdl-1, Probable aromatic-L-amino-acid decarboxylase (P34751)
- Cavia porcellus (Guinea pig): DDC, Aromatic-L-amino-acid decarboxylase (P22781; by similarity)
- Drosophila lebanonensis (Fruit fly) (Scaptodrosophila lebanonensis): Ddc, Aromatic-L-amino-acid decarboxylase (O96571; physiological direction left-to-right; by similarity)
- Drosophila simulans (Fruit fly): Ddc, Aromatic-L-amino-acid decarboxylase (O96567; physiological direction left-to-right; by similarity)
- Homo sapiens (Human): DDC, Aromatic-L-amino-acid decarboxylase (P20711; by similarity)
- Manduca sexta (Tobacco hawkmoth) (Tobacco hornworm): Ddc, Aromatic-L-amino-acid decarboxylase (P48861)
- Mus musculus (Mouse): Ddc, Aromatic-L-amino-acid decarboxylase (O88533; by similarity)
- Papaver somniferum (Opium poppy): TYDC1, Tyrosine/DOPA decarboxylase 1 (P54768); TYDC2, Tyrosine/DOPA decarboxylase 2 (P54769); TYDC3, Tyrosine/DOPA decarboxylase 3 (P54770); TYDC5, Tyrosine/DOPA decarboxylase 5 (P54771)

Literature: PMID:11685243, PMID:31196984, PMID:1540578, PMID:37675639, PMID:22143761, PMID:534502, PMID:12881721, PMID:38835170, PMID:27292129, PMID:24211777, PMID:30659181
